(Gal)4 (GalNAc)2 (Glc)1 (GlcNAc)3 (LFuc)2 (Cer)1
KEGG glycan G11927

[Properties]
  Mass: 2119 (Cer)
  Composition: (Gal)4 (GalNAc)2 (Glc)1 (GlcNAc)3 (LFuc)2 (Cer)1
